MNXR168121: reaction in the MetaNetX namespace

Reaction: an N-acyl-(4R)-4-hydroxysphinganine + a 1,2-diacyl-sn-glycero-3-phosphocholine = a 1,2-diacyl-sn-glycerol + an N-acyl-(4R)-4-hydroxysphinganine-phosphocholine
Not balanced or not checked.
Compounds:
- an N-acyl-(4R)-4-hydroxysphinganine (MNXM1107874; chebi:31998), C19H38NO4*, charge 0, SMILES [*]C(=O)N[C@@H](CO)[C@H](O)[C@H](O)CCCCCCCCCCCCCC
- a 1,2-diacyl-sn-glycero-3-phosphocholine (MNXM1364390; chebi:57643), C10H18NO8P*2, charge 0, SMILES [*]C(=O)OC[C@H](COP(=O)([O-])OCC[N+](C)(C)C)OC([*])=O
- a 1,2-diacyl-sn-glycerol (MNXM1108364; chebi:17815), C5H6O5*2, charge 0, SMILES [*]C(=O)OC[C@H](CO)OC([*])=O
- an N-acyl-(4R)-4-hydroxysphinganine-phosphocholine (MNXM147189; chebi:78651), C24H50N2O7P*, charge 0, SMILES [*]C(=O)N[C@@H](COP(=O)([O-])OCC[N+](C)(C)C)[C@H](O)[C@H](O)CCCCCCCCCCCCCC

The same reaction in each source database:
- Rhea 42152: an N-acyl-(4R)-4-hydroxysphinganine + a 1,2-diacyl-sn-glycero-3-phosphocholine = an N-acyl-(4R)-4-hydroxysphinganine-phosphocholine + a 1,2-diacyl-sn-glycerol
